Reaction: Tetrangomycin <-> Tetrangulol (SABIO-RK)
Pathways: Biosynthesis of secondary metabolites; Biosynthesis of type II polyketide products
KEGG Reaction: R06650